Reaction: UDP + a neolactoside VI(3)-alpha-Gal,VI(2)-alpha-Fuc-nLc6Cer(d18:1(4E)) = UDP-alpha-D-galactose + VI2Fuc-nLc6
Not balanced or not checked.
Compounds:
- UDP (MNXM1102128; chebi:58223), C9H11N2O12P2, charge -3, SMILES O=C1C=CN([C@@H]2O[C@H](COP(=O)([O-])OP(=O)([O-])[O-])[C@@H](O)[C@H]2O)C(=O)N1
- a neolactoside VI(3)-alpha-Gal,VI(2)-alpha-Fuc-nLc6Cer(d18:1(4E)) (MNXM163273; chebi:90154), C71H122N3O42*, charge 0, SMILES [*]C(=O)N[C@@H](CO[C@@H]1O[C@H](CO)[C@@H](O[C@@H]2O[C@H](CO)[C@H](O)[C@H](O[C@@H]3O[C@H](CO)[C@@H](O[C@@H]4O[C@H](CO)[C@H](O)[C@H](O[C@@H]5O[C@H](CO)[C@@H](O[C@@H]6O[C@H](CO)[C@H](O)[C@H](O[C@H]7O[C@H](CO)[C@H](O)[C@H](O)[C@H]7O)[C@H]6O[C@@H]6O[C@@H](C)[C@@H](O)[C@@H](O)[C@@H]6O)[C@H](O)[C@H]5NC(C)=O)[C@H]4O)[C@H](O)[C@H]3NC(C)=O)[C@H]2O)[C@H](O)[C@H]1O)[C@H](O)/C=C/CCCCCCCCCCCCC
- UDP-alpha-D-galactose (MNXM1104754; chebi:66914), C15H22N2O17P2, charge -2, SMILES O=C1C=CN([C@@H]2O[C@H](COP(=O)([O-])OP(=O)([O-])O[C@H]3O[C@H](CO)[C@H](O)[C@H](O)[C@H]3O)[C@@H](O)[C@H]2O)C(=O)N1
- VI2Fuc-nLc6 (MNXM735740; biggM:fucgalacglcgal14acglcgalgluside_cho), C65H112N3O37*, charge 0, SMILES [*]C(=O)N[C@@H](CO[C@@H]1O[C@H](CO)[C@@H](O[C@@H]2O[C@H](CO)[C@H](O)[C@H](O[C@@H]3O[C@H](CO)[C@@H](O[C@@H]4O[C@H](CO)[C@H](O)[C@H](O[C@@H]5O[C@H](CO)[C@@H](O[C@@H]6O[C@H](CO)[C@H](O)[C@H](O)[C@H]6O[C@@H]6O[C@@H](C)[C@@H](O)[C@@H](O)[C@@H]6O)[C@H](O)[C@H]5NC(C)=O)[C@H]4O)[C@H](O)[C@H]3NC(C)=O)[C@H]2O)[C@H](O)[C@H]1O)[C@H](O)/C=C/CCCCCCCCCCCCC

The same reaction in each source database:
- BiGG: H+ + UDP C9H11N2O12P2 + (Gal)4 (Glc)1 (GlcNAc)2 (LFuc)1 (Cer)1 = UDPgalactose + VI2Fuc-nLc6

Names: ABO blood group (transferase A, alpha 1-3-N-acetylgalactosaminyltransferase; transferase B, alpha 1-3-galactosyltransferase)

Source identifiers: BiGG ABO8g_cho
MetaNetX MNXR95183
